si:dkey-211g8.7, si:dkey-211g8.7 (Danio rerio)
==============================================

Lipid-related gene in the LIPID MAPS Proteome Database (LMP012259). Gene ID 794123. UniProt A9JRC2.

Similarity: Belongs to the G-protein coupled receptor 1 family.
GO function: G-protein coupled receptor activity (IEA)
GO component: integral component of membrane (IEA)
Domains: G protein-coupled receptor 40-related receptor; G protein-coupled receptor, rhodopsin-like; GPCR, rhodopsin-like, 7TM